Level of organisation: Cellular
Cell type: eukaryotic cell
Component: process respiratory electron transport chain (GO:0022904), object superoxide (CHEBI:18421), action increased
Upstream events: Succinate dehydrogenase, inhibited
Downstream events: Increase, Oxidative Stress
Taxa (evidence): mammals (high)
Life stages: Adult (high)
Sex: Mixed (high)

Name: Superoxide generation, increased
Key event 2120, AOP-Wiki

Part of:
- Succinate dehydrogenase inhibition leading to increased insulin resistance through reduction in circulating thyroxine (AOP 457, as key event)

How it works:
Superoxide, a reactive oxygen radical, is generated by incomplete (1-electron) reduction of molecular oxygen, O2. It is generated in, amongst other locations, the mitochondrial matrix, by the operation of the electron transport chain. Electron transport-mediated generation of superoxide is a quantitatively important route of generation. Superoxide has important cellular signalling functions but, being highly reactive, excess generation can result in damage to mitochondrial macromolecules with consequent deleterious impact on the cell (Murphy, 2009).

How it is measured or detected:
Mitochondrial superoxide is difficult to measure because of the high activity of superoxide dismutase in the mitochondrial matrix, which rapidly catalyses the dismutation of superoxide to O2 and hydrogen peroxide, H2O2, so measurement of mitochondrial superoxide is not routinely performed. Purified mitochondrial proteins can be manipulated so as to produce superoxide, but this is of limited physiological relevance. However, the H2O2 generated by dismutation within the mitochondrial matrix diffuses rapidly to the exterior, meaning that H2O2 generation by isolated mitochondria can be used to measure superoxide generation (Murphy, 2009).

Taxonomic applicability:
The mitochondrial generation of superoxide is widespread in aerobic cells (Murphy, 2009).

References:
Murphy, H.P. (2009), "How mitochondria produce reactive oxygen species", Biochemical Journal, Vol 417, pp1-13